Pathway figure: Hexosamine biosynthetic pathway
Paper: Research progress on O-GlcNAcylation in the occurrence, development, and treatment of colorectal cancer. Yao Liu, et al. World J Gastrointest Surg. 2021 Feb 27;13(2):96-115. PMC7898190, F1
Candidate Homo sapiens genes, from OCR of the figure and alias matching: AZU1, HDLBP, SLBP, STAM2, HEBP1, OGT, EOGT, POMGNT1, POMGNT2, OGA

Caption: Hexosamine biosynthetic pathway. Acetyl-CoA: Acetyl coenzyme A; Fru: Fructose; Glc: Glucose; GlcNAc: N-acetylglucosamine; HBP: Hexosamine biosynthetic pathway; UTP: Uridine triphosphate.
